Retina layer formation enabled by cep76 and bbs4 Drer
GO-CAM causal activity model. Organism: Danio rerio.
Gene products: bbs4, cep76

Activities:
1. activity of cep76 [PMID 41105778]
   is causally upstream of or within retina layer formation [PMID 41105778]
2. activity of bbs4 [PMID 41105778]
   is causally upstream of or within retina layer formation [PMID 41105778]